Pathway figure: Long non-coding RNA CRNDE acts as a ceRNA and promotes glioma malignancy by preventing miR-136-5p-mediated downregulation of Bcl-2 and Wnt2
Paper: The long non-coding RNA CRNDE acts as a ceRNA and promotes glioma malignancy by preventing miR-136-5p-mediated downregulation of Bcl-2 and Wnt2. Dong-Xue Li, et al. Oncotarget. 2017 Oct 20;8(50):88163-88178. PMC5675701, Figure 8
Automatic matches of the figure's words to Homo sapiens gene names (unchecked): CRNDE, WNT2, MTOR

Caption: Based on our present study and previous reports, we conclude that CRNDE promotes glioma progression by competitively binding miR-136-5p and inhibiting the post-transcriptional repression of Bcl-2 and Wnt2 mediated by this miRNA. This leads to upregulation of Bcl-2 and Wnt2 and activation of the PI3K/AKT/mTOR signaling pathway.
